# two-component system, NarL family, vancomycin resistance associated response regulator VraR
KEGG ortholog K07694
Symbol: vraR

Pathways
- Two-component system (map02020)

Functional classification
- KEGG Orthology (KO) > Brite Hierarchies > Protein families: signaling and cellular processes > Two-component system
- Two-component system > NarL family > VraS-VraR (cell-wall peptidoglycan synthesis)

Cross-references
- COG: COG2197
- GO: 0000156

References
- Kuroda M et al. Two-component system VraSR positively modulates the regulation of cell-wall biosynthesis pathway in Staphylococcus aureus. Mol Microbiol 49:807-21 (2003) doi:10.1046/j.1365-2958.2003.03599.x
